Curated chemical-gene interactions, Comparative Toxicogenomics Database
Organism: Homo sapiens

The compound analog results in increased phosphorylation of protein:
- JUN, MAP2K1, MAP2K2, MAPK1, MAPK3 (PMID 12402308)

The compound results in increased phosphorylation of protein:
- EIF4E, GAB1, PIK3CA, ROCK1 (PMID 16864594)

The compound metabolite results in increased expression of mRNA:
- HAS1, HAS3, TLR4 (PMID 31226360)

The compound metabolite results in increased expression of protein:
- HAS1, HAS3, TLR4 (PMID 31226360)

The compound binds to protein:
- CD44 (PMID 19047049)

The compound results in increased expression of protein:
- IRAK3 (PMID 15728517)

The compound results in decreased expression of mRNA:
- NR1D1 (PMID 17075855)

The compound metabolite results in increased phosphorylation of protein:
- RELA (PMID 31226360)

Interactions in context:
- [[[the compound binds to CD44 protein] which results in increased expression of and results in increased activity of EP300 protein] which results in increased acetylation of and results in increased activity of CTNNB1 protein] which results in increased expression of ABCB1 mRNA (PMID 19047049)
- [[[the compound binds to CD44 protein] which results in increased expression of and results in increased activity of EP300 protein] which results in increased acetylation of and results in increased activity of CTNNB1 protein] which results in increased expression of ABCB1 protein (PMID 19047049)
- [[[[the compound binds to CD44 protein] which results in increased expression of and results in increased activity of EP300 protein] which results in increased acetylation of and results in increased activity of CTNNB1 protein] which results in increased expression of ABCB1 protein] inhibits the reaction [Doxorubicin results in increased activity of CASP3 protein] (PMID 19047049)
- [[[[the compound binds to CD44 protein] which results in increased expression of and results in increased activity of EP300 protein] which results in increased acetylation of and results in increased activity of CTNNB1 protein] which results in increased expression of ABCB1 protein] inhibits the reaction [Etoposide results in increased activity of CASP3 protein] (PMID 19047049)
- [[[the compound binds to CD44 protein] which results in increased expression of and results in increased activity of EP300 protein] which results in increased acetylation of and results in increased activity of RELA protein] which results in increased expression of ABCB1 mRNA (PMID 19047049)
- [[[the compound binds to CD44 protein] which results in increased expression of and results in increased activity of EP300 protein] which results in increased acetylation of and results in increased activity of RELA protein] which results in increased expression of ABCB1 protein (PMID 19047049)
- [[[[the compound binds to CD44 protein] which results in increased expression of and results in increased activity of EP300 protein] which results in increased acetylation of and results in increased activity of RELA protein] which results in increased expression of ABCB1 protein] inhibits the reaction [Doxorubicin results in increased activity of CASP3 protein] (PMID 19047049)
- [[[[the compound binds to CD44 protein] which results in increased expression of and results in increased activity of EP300 protein] which results in increased acetylation of and results in increased activity of RELA protein] which results in increased expression of ABCB1 protein] inhibits the reaction [Etoposide results in increased activity of CASP3 protein] (PMID 19047049)
- Resveratrol inhibits the reaction [[[[the compound binds to CD44 protein] which results in increased expression of and results in increased activity of EP300 protein] which results in increased acetylation of and results in increased activity of CTNNB1 protein] which results in increased expression of ABCB1 mRNA] (PMID 19047049)
- Resveratrol inhibits the reaction [[[[the compound binds to CD44 protein] which results in increased expression of and results in increased activity of EP300 protein] which results in increased acetylation of and results in increased activity of CTNNB1 protein] which results in increased expression of ABCB1 protein] (PMID 19047049)
- Resveratrol inhibits the reaction [[[[the compound binds to CD44 protein] which results in increased expression of and results in increased activity of EP300 protein] which results in increased acetylation of and results in increased activity of RELA protein] which results in increased expression of ABCB1 mRNA] (PMID 19047049)
- Resveratrol inhibits the reaction [[[[the compound binds to CD44 protein] which results in increased expression of and results in increased activity of EP300 protein] which results in increased acetylation of and results in increased activity of RELA protein] which results in increased expression of ABCB1 protein] (PMID 19047049)
- ABCC5 protein results in increased export of the compound (PMID 23978416)
- [Curcumin analog binds to and results in decreased activity of ABCC5 protein] which results in decreased export of the compound (PMID 23978416)
- Curcumin analog inhibits the reaction [ABCC5 protein results in increased export of the compound] (PMID 23978416)
- [Curcumin binds to and results in decreased activity of ABCC5 protein] which results in decreased export of the compound (PMID 23978416)
- Curcumin inhibits the reaction [ABCC5 protein results in increased export of the compound] (PMID 23978416)
- [xanthohumol binds to and results in decreased activity of ABCC5 protein] which results in decreased export of the compound (PMID 23978416)
- xanthohumol inhibits the reaction [ABCC5 protein results in increased export of the compound] (PMID 23978416)
- [CD44 protein affects the abundance of the compound] affects the reaction [TGFB1 protein results in increased expression of ACTA2 protein] (PMID 31285260)
- ALB protein results in increased abundance of the compound (PMID 16642209)
- [[[the compound binds to CD44 protein] which results in increased expression of and results in increased activity of EP300 protein] which results in increased acetylation of and results in increased activity of CTNNB1 protein] which results in increased expression of BCL2L1 mRNA (PMID 19047049)
- [[[the compound binds to CD44 protein] which results in increased expression of and results in increased activity of EP300 protein] which results in increased acetylation of and results in increased activity of CTNNB1 protein] which results in increased expression of BCL2L1 protein (PMID 19047049)
- [[[[the compound binds to CD44 protein] which results in increased expression of and results in increased activity of EP300 protein] which results in increased acetylation of and results in increased activity of CTNNB1 protein] which results in increased expression of BCL2L1 protein] inhibits the reaction [Doxorubicin results in increased activity of CASP3 protein] (PMID 19047049)
- [[[[the compound binds to CD44 protein] which results in increased expression of and results in increased activity of EP300 protein] which results in increased acetylation of and results in increased activity of CTNNB1 protein] which results in increased expression of BCL2L1 protein] inhibits the reaction [Etoposide results in increased activity of CASP3 protein] (PMID 19047049)
- [[[the compound binds to CD44 protein] which results in increased expression of and results in increased activity of EP300 protein] which results in increased acetylation of and results in increased activity of RELA protein] which results in increased expression of BCL2L1 mRNA (PMID 19047049)
- [[[the compound binds to CD44 protein] which results in increased expression of and results in increased activity of EP300 protein] which results in increased acetylation of and results in increased activity of RELA protein] which results in increased expression of BCL2L1 protein (PMID 19047049)
- [[[[the compound binds to CD44 protein] which results in increased expression of and results in increased activity of EP300 protein] which results in increased acetylation of and results in increased activity of RELA protein] which results in increased expression of BCL2L1 protein] inhibits the reaction [Doxorubicin results in increased activity of CASP3 protein] (PMID 19047049)
- [[[[the compound binds to CD44 protein] which results in increased expression of and results in increased activity of EP300 protein] which results in increased acetylation of and results in increased activity of RELA protein] which results in increased expression of BCL2L1 protein] inhibits the reaction [Etoposide results in increased activity of CASP3 protein] (PMID 19047049)
- Resveratrol inhibits the reaction [[[[the compound binds to CD44 protein] which results in increased expression of and results in increased activity of EP300 protein] which results in increased acetylation of and results in increased activity of CTNNB1 protein] which results in increased expression of BCL2L1 mRNA] (PMID 19047049)
- Resveratrol inhibits the reaction [[[[the compound binds to CD44 protein] which results in increased expression of and results in increased activity of EP300 protein] which results in increased acetylation of and results in increased activity of CTNNB1 protein] which results in increased expression of BCL2L1 protein] (PMID 19047049)
- Resveratrol inhibits the reaction [[[[the compound binds to CD44 protein] which results in increased expression of and results in increased activity of EP300 protein] which results in increased acetylation of and results in increased activity of RELA protein] which results in increased expression of BCL2L1 mRNA] (PMID 19047049)
- Resveratrol inhibits the reaction [[[[the compound binds to CD44 protein] which results in increased expression of and results in increased activity of EP300 protein] which results in increased acetylation of and results in increased activity of RELA protein] which results in increased expression of BCL2L1 protein] (PMID 19047049)
- [Diclofenac co-treated with the compound] results in increased activity of CASP10 protein (PMID 20237495)
- [the compound co-treated with Chondroitin Sulfates] inhibits the reaction [[Ascorbic Acid co-treated with ferrous sulfate] results in increased activity of CASP3 protein] (PMID 17879260)
- [the compound co-treated with Chondroitin Sulfates] inhibits the reaction [[Ascorbic Acid co-treated with ferrous sulfate] results in increased expression of CASP3 mRNA] (PMID 17879260)
- [the compound co-treated with Chondroitin Sulfates] inhibits the reaction [[Ascorbic Acid co-treated with ferrous sulfate] results in increased activity of CASP7 protein] (PMID 17879260)
- [the compound co-treated with Chondroitin Sulfates] inhibits the reaction [[Ascorbic Acid co-treated with ferrous sulfate] results in increased expression of CASP7 mRNA] (PMID 17879260)
- [Diclofenac co-treated with the compound] results in increased activity of CASP8 protein (PMID 20237495)
- the compound analog binds to and results in increased activity of CD44 protein (PMID 12402308)
- [the compound analog binds to and results in increased activity of CD44 protein] which results in increased expression of PLAU mRNA (PMID 12402308)
- [the compound analog binds to and results in increased activity of CD44 protein] which results in increased expression of PLAU protein (PMID 12402308)
- [the compound analog binds to and results in increased activity of CD44 protein] which results in increased expression of PLAUR mRNA (PMID 12402308)
- [the compound analog binds to and results in increased activity of CD44 protein] which results in increased expression of PLAUR protein (PMID 12402308)
- [the compound binds to CD44 protein] which results in increased expression of and results in increased activity of EP300 protein (PMID 19047049)
- [[the compound binds to CD44 protein] which results in increased expression of and results in increased activity of EP300 protein] which results in increased acetylation of and results in increased activity of CTNNB1 protein (PMID 19047049)
- [[[the compound binds to CD44 protein] which results in increased expression of and results in increased activity of EP300 protein] which results in increased acetylation of and results in increased activity of CTNNB1 protein] which results in decreased susceptibility to Doxorubicin (PMID 19047049)
- [[[the compound binds to CD44 protein] which results in increased expression of and results in increased activity of EP300 protein] which results in increased acetylation of and results in increased activity of CTNNB1 protein] which results in decreased susceptibility to Etoposide (PMID 19047049)
- [[the compound binds to CD44 protein] which results in increased expression of and results in increased activity of EP300 protein] which results in increased acetylation of and results in increased activity of RELA protein (PMID 19047049)
- [[[the compound binds to CD44 protein] which results in increased expression of and results in increased activity of EP300 protein] which results in increased acetylation of and results in increased activity of RELA protein] which results in decreased susceptibility to Doxorubicin (PMID 19047049)
- [[[the compound binds to CD44 protein] which results in increased expression of and results in increased activity of EP300 protein] which results in increased acetylation of and results in increased activity of RELA protein] which results in decreased susceptibility to Etoposide (PMID 19047049)
- Resveratrol inhibits the reaction [[[[the compound binds to CD44 protein] which results in increased expression of and results in increased activity of EP300 protein] which results in increased acetylation of and results in increased activity of CTNNB1 protein] which results in decreased susceptibility to Doxorubicin] (PMID 19047049)
- Resveratrol inhibits the reaction [[[[the compound binds to CD44 protein] which results in increased expression of and results in increased activity of EP300 protein] which results in increased acetylation of and results in increased activity of CTNNB1 protein] which results in decreased susceptibility to Etoposide] (PMID 19047049)
- Resveratrol inhibits the reaction [[[[the compound binds to CD44 protein] which results in increased expression of and results in increased activity of EP300 protein] which results in increased acetylation of and results in increased activity of RELA protein] which results in decreased susceptibility to Doxorubicin] (PMID 19047049)
- Resveratrol inhibits the reaction [[[[the compound binds to CD44 protein] which results in increased expression of and results in increased activity of EP300 protein] which results in increased acetylation of and results in increased activity of RELA protein] which results in decreased susceptibility to Etoposide] (PMID 19047049)
- [Diclofenac co-treated with the compound] results in decreased expression of CFLAR protein (PMID 20237495)
- CFTR protein results in increased export of the compound (PMID 23978416)
- Curcumin analog inhibits the reaction [CFTR protein results in increased export of the compound] (PMID 23978416)
- xanthohumol inhibits the reaction [CFTR protein results in increased export of the compound] (PMID 23978416)
- [acetic anhydride results in increased acetylation of the compound metabolite] which results in increased secretion of CXCL8 protein (PMID 25053413)
- [Ascorbic Acid co-treated with neohesperidin co-treated with pycnogenols co-treated with Tocopherols co-treated with the compound] inhibits the reaction [[Air Pollutants results in increased abundance of Vehicle Emissions] which results in increased expression of CXCL8 mRNA] (PMID 35150043)
- [Butyrates results in increased acylation of the compound metabolite] inhibits the reaction [[the compound metabolite binds to Acetates] which results in increased secretion of CXCL8 protein] (PMID 25053413)
- [the compound metabolite binds to Acetates] which results in increased secretion of CXCL8 protein (PMID 25053413)
- the compound inhibits the reaction [Tobacco Smoke Pollution results in increased expression of CYP1A1 mRNA] (PMID 30856093)
- [RTKI cpd results in decreased activity of EGFR protein] inhibits the reaction [FSHB protein results in increased chemical synthesis of the compound] (PMID 21520325)
- [4-(5-benzo(1,3)dioxol-5-yl-4-pyridin-2-yl-1H-imidazol-2-yl)benzamide results in decreased activity of [SMAD2 protein co-treated with SMAD3 protein]] inhibits the reaction [FSHB protein results in increased chemical synthesis of the compound] (PMID 21520325)
- [6,7-dimethyl-2-(2E)-3-(1-methyl-2-phenyl-1H-pyrrolo(2,3-b)pyridin-3-yl-prop-2-enoyl)-1,2,3,4-tetrahydroisoquinoline hydrochloride results in decreased activity of SMAD3 protein] inhibits the reaction [FSHB protein results in increased chemical synthesis of the compound] (PMID 21520325)
- FSHB protein results in increased chemical synthesis of the compound (PMID 21520325)
- HAS2 protein results in increased chemical synthesis of the compound (PMID 11318944)
- [IL1B protein results in increased expression of HAS2 protein] which results in increased chemical synthesis of the compound (PMID 11318944)
- the compound binds to and results in increased activity of HMMR protein (PMID 16864594)
- [Ascorbic Acid co-treated with neohesperidin co-treated with pycnogenols co-treated with Tocopherols co-treated with the compound] inhibits the reaction [[Air Pollutants results in increased abundance of Vehicle Emissions] which results in increased expression of IL1A mRNA] (PMID 35150043)
- [acetic anhydride results in increased acetylation of the compound metabolite] which results in increased secretion of IL1B protein (PMID 25053413)
- [Butyrates results in increased acylation of the compound metabolite] inhibits the reaction [[the compound metabolite binds to Acetates] which results in increased secretion of IL1B protein] (PMID 25053413)
- [Butyrates results in increased acylation of the compound metabolite] inhibits the reaction [lipopolysaccharide, Escherichia coli O111 B4 results in increased secretion of IL1B protein] (PMID 25053413)
- [the compound metabolite binds to Acetates] which results in increased secretion of IL1B protein (PMID 25053413)
- IL1B protein results in increased abundance of the compound (PMID 11318944)
- [Lipopolysaccharides results in decreased activity of TLR4 protein] inhibits the reaction [[the compound metabolite binds to Acetates] which results in increased secretion of IL1B protein] (PMID 25053413)
- Sulindac inhibits the reaction [IL1B protein results in increased abundance of the compound] (PMID 11318944)
- [acetic anhydride results in increased acetylation of the compound metabolite] which results in increased secretion of IL6 protein (PMID 25053413)
- [Ascorbic Acid co-treated with neohesperidin co-treated with pycnogenols co-treated with Tocopherols co-treated with the compound] inhibits the reaction [[Air Pollutants results in increased abundance of Vehicle Emissions] which results in increased expression of IL6 mRNA] (PMID 35150043)
- [Butyrates results in increased acylation of the compound metabolite] inhibits the reaction [[the compound metabolite binds to Acetates] which results in increased secretion of IL6 protein] (PMID 25053413)
- [the compound metabolite binds to Acetates] which results in increased secretion of IL6 protein (PMID 25053413)
- TNFAIP6 protein promotes the reaction [ITIH1 protein binds to the compound] (PMID 25561734)
- [the compound co-treated with Chondroitin Sulfates] inhibits the reaction [[Ascorbic Acid co-treated with ferrous sulfate] results in increased activity of NFKB1 protein] (PMID 17879260)
- [the compound co-treated with Chondroitin Sulfates] inhibits the reaction [[Ascorbic Acid co-treated with ferrous sulfate] results in decreased expression of NFKBIA protein] (PMID 17879260)
- [the compound co-treated with Chondroitin Sulfates] inhibits the reaction [[Ascorbic Acid co-treated with ferrous sulfate] results in increased activity of RELA protein] (PMID 17879260)
- TLR4 protein results in increased abundance of the compound (PMID 31226360)
- [acetic anhydride results in increased acetylation of the compound metabolite] which results in increased secretion of TNF protein (PMID 25053413)
- [Ascorbic Acid co-treated with neohesperidin co-treated with pycnogenols co-treated with Tocopherols co-treated with the compound] inhibits the reaction [[Air Pollutants results in increased abundance of Vehicle Emissions] which results in increased expression of TNF mRNA] (PMID 35150043)
- [Butyrates results in increased acylation of the compound metabolite] inhibits the reaction [[the compound metabolite binds to Acetates] which results in increased secretion of TNF protein] (PMID 25053413)
- [the compound metabolite binds to Acetates] which results in increased secretion of TNF protein (PMID 25053413)
- TNFAIP6 protein modified form binds to the compound (PMID 12401803)
- the compound promotes the reaction [Dipyridamole results in increased secretion of VEGFA protein] (PMID 20067761)

Effects on cell and tissue processes:
- CFLAR affects the reaction [[Diclofenac co-treated with the compound] results in increased apoptotic process], in Skin, Cell Line, Tumor (PMID 20237495)
- [Diclofenac co-treated with the compound] promotes the reaction [FAS protein affects apoptotic process], in Skin, Cell Line, Tumor (PMID 20237495)
- [Diclofenac co-treated with the compound] promotes the reaction [TNF protein results in increased apoptotic process], in Skin, Cell Line, Tumor (PMID 20237495)
- [Diclofenac co-treated with the compound] promotes the reaction [TNFSF10 protein results in increased apoptotic process], in Skin, Cell Line, Tumor (PMID 20237495)
- [[Diclofenac co-treated with the compound] results in increased activity of CASP10 protein] which results in increased apoptotic process, in Skin, Cell Line, Tumor (PMID 20237495)
- [[Diclofenac co-treated with the compound] results in increased activity of CASP8 protein] which results in increased apoptotic process, in Skin, Cell Line, Tumor (PMID 20237495)
- [Diclofenac co-treated with the compound] results in increased apoptotic process, in Skin, Cell Line, Tumor (PMID 20237495)
- [the compound co-treated with Chondroitin Sulfates] inhibits the reaction [[Ascorbic Acid co-treated with ferrous sulfate] results in decreased cell growth], in Skin, Cell Line (PMID 17879260)
- the compound inhibits the reaction [Tobacco Smoke Pollution results in decreased cellular metabolic process], in Keratinocytes, Cell Line (PMID 30856093)
- Calcitriol inhibits the reaction [[sodium arsenite results in increased extracellular matrix constituent secretion] which results in increased secretion of the compound], in Hepatic Stellate Cells, Cell Line, Transformed, Extracellular Matrix (PMID 37968493)
- [sodium arsenite results in increased extracellular matrix constituent secretion] which results in increased secretion of the compound, in Hepatic Stellate Cells, Cell Line, Transformed, Extracellular Matrix (PMID 37968493)
- VDR protein affects the reaction [Calcitriol inhibits the reaction [[sodium arsenite results in increased extracellular matrix constituent secretion] which results in increased secretion of the compound]], in Hepatic Stellate Cells, Cell Line, Transformed, Extracellular Matrix (PMID 37968493)
- HSPA5 protein affects the reaction [[sodium arsenite affects extracellular matrix organization] which results in increased secretion of the compound], in Hepatic Stellate Cells, Cell Line, Transformed (PMID 33241020)
- [sodium arsenite affects extracellular matrix organization] which results in increased secretion of the compound, in Hepatic Stellate Cells, Cell Line, Transformed (PMID 33241020)
- [the compound co-treated with Chondroitin Sulfates] inhibits the reaction [[Ascorbic Acid co-treated with ferrous sulfate] results in decreased glutathione biosynthetic process], in Skin, Cell Line (PMID 17879260)
- [Cyclosporine affects hyaluronan metabolic process] which results in decreased abundance of the compound, in Orbit, Fibroblasts, Cells, Cultured (PMID 38729283)
- Cyclosporine inhibits the reaction [[[PDGFB protein binds to PDGFB protein] which affects hyaluronan metabolic process] which results in decreased abundance of the compound], in Orbit, Fibroblasts, Cells, Cultured (PMID 38729283)
- [EGF protein affects hyaluronan metabolic process] which results in increased secretion of the compound, in Hepatic Stellate Cells, Cell Line, Transformed (PMID 35850069)
- [HU 308 affects hyaluronan metabolic process] which affects the localization of the compound, in Hip, Fascia, Fibroblasts, Cells, Cultured, Cytoplasm (PMID 32331297)
- iodopravadoline inhibits the reaction [[HU 308 affects hyaluronan metabolic process] which affects the localization of the compound], in Hip, Fascia, Fibroblasts, Cells, Cultured, Cytoplasm (PMID 32331297)
- [[PDGFB protein binds to PDGFB protein] which affects hyaluronan metabolic process] which results in decreased abundance of the compound, in Orbit, Fibroblasts, Cells, Cultured (PMID 38729283)
- [RTKI cpd affects hyaluronan metabolic process] which results in decreased secretion of the compound, in Hepatic Stellate Cells, Cell Line, Transformed (PMID 35850069)
- RTKI cpd inhibits the reaction [[sodium arsenite affects hyaluronan metabolic process] which results in increased secretion of the compound], in Hepatic Stellate Cells, Cell Line, Transformed (PMID 35850069)
- [sodium arsenite affects hyaluronan metabolic process] which results in increased secretion of the compound, in Hepatic Stellate Cells, Cell Line, Transformed (PMID 35850069)
- [the compound co-treated with Chondroitin Sulfates] inhibits the reaction [[Ascorbic Acid co-treated with ferrous sulfate] results in increased lipid catabolic process], in Skin, Cell Line (PMID 17879260)
- [Ascorbic Acid co-treated with neohesperidin co-treated with pycnogenols co-treated with Tocopherols co-treated with the compound] inhibits the reaction [[Air Pollutants results in increased abundance of Vehicle Emissions] which results in increased pigment accumulation in tissues], in Skin, Cells, Cultured (PMID 35150043)
- [Ascorbic Acid co-treated with neohesperidin co-treated with pycnogenols co-treated with Tocopherols co-treated with the compound] results in decreased pigment accumulation in tissues, in Skin (PMID 35150043)
- [the compound co-treated with Chondroitin Sulfates] inhibits the reaction [[Ascorbic Acid co-treated with ferrous sulfate] results in increased positive regulation of NF-kappaB transcription factor activity], in Skin, Cell Line (PMID 17879260)
- the compound inhibits the reaction [Tobacco Smoke Pollution results in increased protein oxidation], in Epidermis, Keratinocytes, Cells, Cultured (PMID 30856093)
- the compound inhibits the reaction [Tobacco Smoke Pollution results in increased reactive oxygen species biosynthetic process], in Keratinocytes, Cell Line, Intracellular Space (PMID 30856093)
- the compound affects regulation of mitochondrial membrane potential, in Fibroblasts (PMID 20665541)
- the compound affects regulation of mitochondrial membrane potential, in HEK293 Cells (PMID 20665541)
- the compound affects skeletal system development, in Skeleton (PMID 25282103)
- [the compound co-treated with Chondroitin Sulfates] inhibits the reaction [[Ascorbic Acid co-treated with ferrous sulfate] results in decreased superoxide dismutase activity], in Skin, Cell Line (PMID 17879260)

Compound: Hyaluronic Acid (MeSH D006820)
